MNXR171998: reaction in the MetaNetX namespace

Reaction: apelin-12 (MNXM1094947) + L-phenylalanine (MNXM741664) = apelin-13 (MNXM1105087) + H2O (WATER)
Mass and charge balanced.
Compounds:
- apelin-12 (MNXM1094947; chebi:147396), C60H105N22O15S, charge 3, SMILES CSCC[C@H](NC(=O)[C@@H]1CCCN1C(=O)CNC(=O)[C@H](CCCC[NH3+])NC(=O)[C@H](CC1=CN=CN1)NC(=O)[C@H](CO)NC(=O)[C@H](CC(C)C)NC(=O)[C@H](CCCNC(N)=[NH2+])NC(=O)[C@@H]1CCCN1C(=O)[C@H](CCCNC(N)=[NH2+])NC(=O)[C@@H]([NH3+])CCC(N)=O)C(=O)N1CCC[C@H]1C(=O)[O-]
- L-phenylalanine (MNXM741664; chebi:58095), C9H11NO2, charge 0, SMILES [NH3+][C@@H](CC1=CC=CC=C1)C(=O)[O-]
- apelin-13 (MNXM1105087; chebi:147395), C69H114N23O16S, charge 3, SMILES CSCC[C@H](NC(=O)[C@@H]1CCCN1C(=O)CNC(=O)[C@H](CCCC[NH3+])NC(=O)[C@H](CC1=CN=CN1)NC(=O)[C@H](CO)NC(=O)[C@H](CC(C)C)NC(=O)[C@H](CCCNC(N)=[NH2+])NC(=O)[C@@H]1CCCN1C(=O)[C@H](CCCNC(N)=[NH2+])NC(=O)[C@@H]([NH3+])CCC(N)=O)C(=O)N1CCC[C@H]1C(=O)N[C@@H](CC1=CC=CC=C1)C(=O)[O-]
- H2O (WATER; mnx:WATER), H2O, charge 0, SMILES [H]O[H]

The same reaction in each source database:
- Rhea 63564: apelin-13 + H2O = apelin-12 + L-phenylalanine
